CD2AP: innate immunity interactions
Curated in InnateDB. Organism: Homo sapiens.

CD2AP interacts with Grap2 (physical association). pull down, T cell, T-lymphocyte cell line, PMID 19523899
CD2AP interacts with Stat3 (physical association). pull down, epithelial cell, embryonic kidney cell line, PMID 24013128
Cleavage reaction involving CD2AP and Gzmb (protein cleavage; Gzmb as enzyme, CD2AP as enzyme target). protease assay, T cell, T-lymphocyte cell line, PMID 17283187
Cleavage reaction involving GZMB and CD2AP (protein cleavage; GZMB as enzyme, CD2AP as enzyme target). protease assay, T cell, T-lymphocyte cell line, PMID 17283187; protease assay, T cell, T-lymphocyte cell line, PMID 19103589